4-demethylpremithracinone (cpd24317) in ModelSEED biochemistry

formula C20H15O9, charge -1, mass 400.0; SMILES CC(=O)C1=C([O-])[C@@H](O)[C@@H]2Cc3cc4cc(O)cc(O)c4c(O)c3C(=O)[C@]2(O)C1=O; InChIKey PVBMPOWPNVAEKO-KAFSRPFYSA-M

Synonyms: demethylpremithracinone

MetaCyc CPD-14360

Formed in:
- 2 NADPH + O2 + 3 H+ + (4S)-2-acetyl-3,4,8,10,11,12-hexahydroxy-1,4-dihydrotetracen-1-one => H2O + 2 NADP + 4-demethylpremithracinone (rxn23638)
Consumed in:
- S-Adenosyl-L-methionine + 4-demethylpremithracinone <=> S-Adenosyl-homocysteine + H+ + Premithramycinone (rxn23639, EC 2.1.1.-)